Pathway figure: Simplified depiction of the RAS-RAF-MAPK signal transduction pathway
Paper: BRAF in the cross-hairs. Mark B. Geyer, et al. Expert Rev Hematol. ;12(3):183-193. PMC6614740, F1

Caption: Simplified depiction of the RAS-RAF-MAPK signal transduction pathway. Binding of a ligand to a transmembrane receptor tyrosine kinase. Dimerization of receptor subunits leads to phosphorylation of cytoplasmic domains, leading to receuitment of adaptor proteins and guanine nucleotide exchange factors in turn leading to activation of RAS GTPase proteins, which activate RAF kinases (e.g. BRAF), in turn phosphorylating and activating MEK family kinases. MEK proteins can then phosphorylate ERK proteins, leading to ERK activation and translocation to the nucleus, where ERK serves to activate transcription factors, including c-myc, and regulate gene expression governing cell cycle entry and proliferation. PI3K is able to be activated directly via receptor tyrosine kinases following ligand binding and may additionally be activated by RAS proteins. Several commercially available and investigational inhibitors of BRAF, MEK1/2, and ERK1/2 are depicted as well.
